A drug

Properties:
  Formula: C305H481N138O112P25
  Exact mass: 8642.9625
  Mol weight: 8647.29
  Type: Nucleotide Antisense oligonucleotide
  Sequence: RNA, [P-deoxy-P-(dimethylamino) ](2′,3′-dideoxy-2′,3′-imino-2′,3′-seco) (2′a→5′) (G-m5U-m5U-G-C-C-m5U-C-C-G-G-m5U-m5U-C-m5U-G-A-A-G-G-m5U-G-m5U-m5U-C) , 5′-[P-[4-[[2-[2-(2-hydroxyethoxy) ethoxy]ethoxy]carbonyl]-1-piperazinyl]-N,N-dimethylphosphonamidate]

Efficacy:
  Translation inhibitor

Diseases:
  Duchenne muscular dystrophy (DMD variant amenable to exon 53 skipping)

Targets:
  DMD* [HSA_VAR:1756v1]

Pathways of the targets:
  Cytoskeleton in muscle cells (hsa04820)

Networks:
  Cytoskeleton in muscle cells (nt06539)

This drug is Golodirsen (USAN/INN).
KEGG drug D11707
Also called: Vyondys 53 (TN)

Classification:
  Anatomical Therapeutic Chemical (ATC) classification > M MUSCULO-SKELETAL SYSTEM > M09 OTHER DRUGS FOR DISORDERS OF THE MUSCULO-SKELETAL SYSTEM > M09A OTHER DRUGS FOR DISORDERS OF THE MUSCULO-SKELETAL SYSTEM > M09AX Other drugs for disorders of the musculo-skeletal system > M09AX08 Golodirsen
  USP drug classification > Genetic, Enzyme, or Protein Disorder: Replacement, Modifiers, Treatment > Golodirsen
  Target-based classification of drugs > Not elsewhere classified > Cellular process > Cytoskeleton > DMD* [HSA_VAR:1756v1]
  New drug approvals in the USA [br08319.html] > New molecular entities and new therapeutic biological products
  New drug approvals in the USA, Europe and Japan [br08328.html] > Approval dates by FDA, EMA and PMDA
  Pharmacogenomic biomarkers [br08341.html] > Germline mutations in genetic disorder treatments

Comment:
  ATC code: M09AX08
  Product: D11707<US>

Cross-references:
  CAS: 1422959-91-8
  PubChem: 405226573
